A human signalling or metabolic network element (an asterisk marks a variant)

Definition
SERPING1 -| (F11a,F12a,Kallikrein,Plasmin,PLAU,C1R,C1S,MASP1/2)

Steps
1) SERPING1 inhibits (F11a,F12a,Kallikrein,Plasmin,PLAU,C1R,C1S,MASP1/2) ((Coagulation factor XIa, Coagulation factor XIIa, Plasma kallikrein, Plasmin, PLAU, C1R, C1S, (MASP1, MASP2))).

Metabolites
* Coagulation factor XIa (C03262)
* Coagulation factor XIIa (C03379)
* Plasma kallikrein (C01715)
* Plasmin (C00471)

Genes
* SERPING1; serpin family G member 1 (GeneID 710)
* PLAU; plasminogen activator, urokinase (GeneID 5328)
* C1R; complement C1r (GeneID 715)
* C1S; complement C1s (GeneID 716)
* MASP1; MBL associated serine protease 1 (GeneID 5648)
* MASP2; MBL associated serine protease 2 (GeneID 10747)

The network described above: Regulation of fibrinolytic system, C1INH
KEGG network element N01520, Homo sapiens
Type: Reference

Network maps
* Complement cascade (nt06513)
* Coagulation cascade (nt06514)

Pathways
* Complement and coagulation cascades (hsa04610)

References
* Levi M et al. Hereditary angioedema: Linking complement regulation to the coagulation system. Res Pract Thromb Haemost 3:38-43 (2019) doi:10.1002/rth2.12175
* Yaron JR et al. Fibrinolytic Serine Proteases, Therapeutic Serpins and Inflammation: Fire Dancers and Firestorms. Front Cardiovasc Med 8:648947 (2021) doi:10.3389/fcvm.2021.648947
